Regulated entity: CHEK2
Type: protein
Organism: Homo sapiens
Identifier: O96017
Protein name: Serine/threonine-protein kinase Chk2

Curated causal relations that act on it:
- D1-D2-G-X3 complex (complex: FANCG, XRCC3, BRCA2, FANCD2) up-regulates the activity of CHEK2 (indirect).
  Evidence (PMID 23438602; Homo sapiens, HeLa cell): Interestingly, as with ATM (40, 41), XRCC3-deficient cells exhibited RDS and impaired CHK2 activation Notably, early activation of CHK2 in S/G2 phase was downstream of XRCC3 recruitment as well as its phosphorylation at the sites of DSBs. NBS1 also has been shown to be involved in the early activation of CHK2 in response to IR (42). It is likely that NBS1-dependent CHK2 phosphorylation is mediated through XRCC3 activation.
- DNA_damage (stimulus) up-regulates the activity of CHEK2 (indirect).
  Evidence (PMID 19151762; Homo sapiens): Cell cycle progression is monitored constantly to ensure faithful passage of genetic codes and genome stability. We have demonstrated previously that, upon DNA damage, TTK/hMps1 activates the checkpoint kinase CHK2 by phosphorylating CHK2 at Thr68
- XRCC3 (DNA repair protein XRCC3) up-regulates the activity of CHEK2 (indirect).
  Evidence (PMID 23438602; Homo sapiens, HeLa cell): Interestingly, as with ATM (40, 41), XRCC3-deficient cells exhibited RDS and impaired CHK2 activation Notably, early activation of CHK2 in S/G2 phase was downstream of XRCC3 recruitment as well as its phosphorylation at the sites of DSBs. NBS1 also has been shown to be involved in the early activation of CHK2 in response to IR (42). It is likely that NBS1-dependent CHK2 phosphorylation is mediated through XRCC3 activation.
- PPM1D (Protein phosphatase 1D) up-regulates the activity of CHEK2 by dephosphorylation at Thr68 (SSLETVStQELYSIP).
  Evidence (PMID 16311512; in vitro): an in vitro phosphatase assay revealed that Wip1 (WT), but not Wip1 (D314A), dephosphorylates Thr68 on phosphorylated Chk2 in vitro, resulting in the inhibition of Chk2 kinase activity toward glutathione S-transferase-Cdc25C.
- PPP2CA (Serine/threonine-protein phosphatase 2A catalytic subunit alpha isoform) up-regulates the activity of CHEK2 by dephosphorylation at Thr68 (SSLETVStQELYSIP).
  Evidence (PMID 16596250; Homo sapiens, ovary cancer cell): Protein phosphatase 2A interacts with Chk2 and regulates phosphorylation at Thr-68 after cisplatin treatment of human ovarian cancer cells In response to DNA damage, Chk2 is initially phosphorylated at Thr-68, which leads to its full activation.
- PPP2CB (Serine/threonine-protein phosphatase 2A catalytic subunit beta isoform) up-regulates the activity of CHEK2 by dephosphorylation at Thr68 (SSLETVStQELYSIP).
  Evidence (PMID 16596250; Homo sapiens): Protein phosphatase 2A interacts with Chk2 and regulates phosphorylation at Thr-68 after cisplatin treatment of human ovarian cancer cells In response to DNA damage, Chk2 is initially phosphorylated at Thr-68, which leads to its full activation.
- ATM (Serine-protein kinase ATM) up-regulates the activity of CHEK2 by phosphorylation at Thr68 (SSLETVStQELYSIP), Thr26 (SQPHGSVtQSQGSSS), Ser35 (SQGSSSQsQGISSSS), Ser33 (TQSQGSSsQSQGISS), Ser50 (TSTMPNSsQSSHSSS), Ser28 (PHGSVTQsQGSSSQS), Ser19 (SHGSSACsQPHGSVT).
  Evidence (PMID 16481012; in vitro): Plk3 phosphorylates Chk2 at two residues, serine 62 (S62) and serine 73 (S73) in vitro, and this phosphorylation facilitates subsequent phosphorylation of Chk2 on T68 by ATM in response to DNA damage. When the Chk2 mutant construct GFP-Chk2 S73A (serine 73 mutated to alanine) is transfected into cells, it no longer associates with a large complex in vivo, and manifests a significant reduction in kinase activity.
  Evidence (PMID 12024051; Homo sapiens, HEK-293 cell): We show here that autophosphorylation of chk2 produced in a cell-free system requires trans phosphorylation by a wortmannin-sensitive kinase, probably atm or atr
  Evidence (PMID 10973490; Homo sapiens, HEK-293 cell): Phosphorylation and activation of chk2 are ataxia telangiectasia-mutated (atm) dependent in response to ir
  Evidence (PMID 10973490; Homo sapiens, HEK-293 cell): Phosphorylation and activation of chk2 are ataxia telangiectasia-mutated (atm) dependent in response to iratm- and rad3-related also phosphorylates thr68 in addition to thr26 and ser50, which are not phosphorylated to a significant extent by atm in vitro.
  Evidence (PMID 10973490; Homo sapiens, HEK-293 cell): Phosphorylation and activation of chk2 are ataxia telangiectasia-mutated (atm) dependent in response to irser28 was also found to be phosphorylated in an atm-dependent manner
  Evidence (PMID 10973490; Homo sapiens, HEK-293 cell): Here we show that in vitro, atm phosphorylates the ser-gln/thr-gln (sq/tq) cluster domain (scd) on chk2, which contains seven sq/tq motifs, and thr68 is the major in vitro phosphorylation site by atm. Atm predominantly phosphorylates chk2 at thr68, promoting homodimerization and activation via intramolecular trans-autophosphorylation at thr383/387.
- ATR (Serine/threonine-protein kinase ATR) up-regulates the activity of CHEK2 by phosphorylation at Thr68 (SSLETVStQELYSIP).
  Evidence (PMID 10973490; Homo sapiens, HEK-293 cell): Atm- and rad3-related also phosphorylates thr68 in addition to thr26 and ser50, which are not phosphorylated to a significant extent by atm in vitro.Substitution of thr68 with ala reduced the extent of phosphorylation and activation of chk2 in response to ir
- CHEK2 (Serine/threonine-protein kinase Chk2) up-regulates the activity of CHEK2 by phosphorylation at Ser379 (SKILGETsLMRTLCG), Thr387 (LMRTLCGtPTYLAPE), Thr383 (GETSLMRtLCGTPTY), Thr68 (SSLETVStQELYSIP), Ser516 (PQVLAQPsTSRKRPR).
  Evidence (PMID 18644861; Homo sapiens, HEK-293 cell): Regulation of chk2 ubiquitination and signaling through autophosphorylation of serine 379.Thus, auto-/transphosphorylation of s379 is required for chk2 ubiquitination and effector function
  Evidence (PMID 11901158; Homo sapiens, HEK-293 cell): Phosphorylation of thr-68 by the ataxia telangiectasia-mutated is necessary for efficient activation of chk2 when cells are exposed to ionizing radiation. By an unknown mechanism, this initial event promotes additional autophosphorylation events including modifications of thr-383 and thr-387
  Evidence (PMID 11901158; Homo sapiens, HEK-293 cell): Thus, activation of chk2 in irradiated cells may occur through oligomerization of chk2 via binding of the thr-68-phosphorylated region of one chk2 to the fha domain of another. Oligomerization of chk2 may therefore increase the efficiency of trans-autophosphorylation resulting in the release of active chk2 monomers that proceed to enforce checkpoint control in irradiated cells.
  Evidence (PMID 12855706; Homo sapiens, HCT-15 cell): Chk2 is also autophosphorylated following dna damage. It is proposed that autophosphorylation of chk2 may contribute to chk2 activation. To fully understand the regulation of chk2, we mapped an in vitro chk2 autophosphorylation site at c-terminal serine 516 site (ser-516). Ser-516 of chk2 is phosphorylated following radiation in vivo, and this phosphorylation depends on the kinase activity of chk2.
- PLK1 (Serine/threonine-protein kinase PLK1) up-regulates CHEK2 by phosphorylation at Thr68 (SSLETVStQELYSIP).
  Evidence (PMID 12493754; Homo sapiens): Plk1 overexpression enhances phosphorylation of chk2 at thr-68.
- PLK3 (Serine/threonine-protein kinase PLK3) up-regulates the activity of CHEK2 by phosphorylation at Ser62 (SSSGTLSsLETVSTQ), Ser73 (VSTQELYsIPEDQEP).
  Evidence (PMID 16481012; in vitro): Plk3 phosphorylates Chk2 at two residues, serine 62 (S62) and serine 73 (S73) in vitro, and this phosphorylation facilitates subsequent phosphorylation of Chk2 on T68 by ATM in response to DNA damage. When the Chk2 mutant construct GFP-Chk2 S73A (serine 73 mutated to alanine) is transfected into cells, it no longer associates with a large complex in vivo, and manifests a significant reduction in kinase activity.
- PRKDC (DNA-dependent protein kinase catalytic subunit) up-regulates CHEK2 by phosphorylation at Thr68 (SSLETVStQELYSIP).
  Evidence (PMID 15668230; Homo sapiens): We have found that dna-pk is the major constituent of an activity present in extracts of mammalian cells that phosphorylates chk2. Our results suggest that hypophosphorylated chk2 can be phosphorylated at thr68 by dna-pk in vitro.
- TTK (Dual specificity protein kinase TTK) up-regulates CHEK2 by phosphorylation at Thr68 (SSLETVStQELYSIP).
  Evidence (PMID 15618221; Homo sapiens): Ttk/hmps1 directly phosphorylates chk2 on thr-68 in vitro.ablation of ttk expression using small interfering rna results not only in reduced chk2 thr-68 phosphorylation, but also in impaired growth arrest. Our results are consistent with a model in which ttk functions upstream from chk2 in response to dna damage
- NatA (complex: NAA10, NAA15) down-regulates the activity of CHEK2 by acetylation.
  Evidence (PMID 21351257; Homo sapiens, HCT-116 cell): The human protein N(α)-terminal acetyltransferase A complex (hNatA), composed of the catalytic hNaa10p (hArd1) and auxiliary hNaa15p (hNat1/NATH/Tubedown) subunits, was reported to be important for cell survival and growth of various types of cancer. lack of acetylation by hNatA activated H2A.X and Chk2 in both HCT116 cell lines independent of TP53 status (Fig. 6).
- 3-(carbamoylamino)-5-(3-fluorophenyl)-N-[(3S)-3-piperidinyl]-2-thiophenecarboxamide (chemical) down-regulates CHEK2 by chemical inhibition.
  Evidence (PMID 20068082; Homo sapiens): Azd7762 is equally potent against chk2 in vitro.
  Evidence (Other; Homo sapiens; Selleck)
- 6-bromo-3-(1-methyl-4-pyrazolyl)-5-(3-piperidinyl)-7-pyrazolo[1,5-a]pyrimidinamine (chemical) down-regulates CHEK2 by chemical inhibition.
  Evidence (Other; Homo sapiens; Selleck)
- SCHEMBL14517914 (chemical) down-regulates CHEK2 by chemical inhibition.
  Evidence (PMID 20068082; Homo sapiens): Xl844 (exelixis) a potent atp-competitive inhibitor of chk1 (ki, 2.2nm) and chk2 (ki, 0.07nm).
- PLK1 (Serine/threonine-protein kinase PLK1) acts, with unknown effect, on CHEK2 by phosphorylation at Thr26 (SQPHGSVtQSQGSSS).
  Evidence (PMID 12493754; in vitro): Plk1 overexpression enhances phosphorylation of Chk2 at Thr-68. Plk1 phosphorylates recombinant Chk2 in vitro.